Pathway figure: Biosynthesis of the linker tetrasaccharide of HS and CS/DS
Paper: Design of Glycosyltransferase
Inhibitors: Targeting
the Biosynthesis of Glycosaminoglycans by Phosphonate-Xyloside. Daniel Willén, et al. ACS Omega. 2025 Nov 17;10(47). PMC12676349, F1

Caption: (a) Biosynthesis of the linker tetrasaccharide of HS and CS/DS. (b) Galactosylation of XylNap by β4GalT7 to form GalXylNap. (c) Suggested mechanistic pathway for galactosylation by β4GalT7
